EC 2.3.2.M5 (BRENDA)
MetaCyc pathways: poly(glycerol phosphate) wall teichoic acid biosynthesis; poly(ribitol phosphate) wall teichoic acid biosynthesis I (B. subtilis); poly(ribitol phosphate) wall teichoic acid biosynthesis II (S. aureus); type I lipoteichoic acid biosynthesis (S. aureus); type IV lipoteichoic acid biosynthesis (S. pneumoniae)